# reticulon-4
KEGG ortholog K20720
Symbol: RTN4

[Pathways]
Alzheimer disease (map05010)

[Functional classification]
KEGG Orthology (KO) > Brite Hierarchies > Protein families: genetic information processing > Membrane trafficking
KEGG Orthology (KO) > Brite Hierarchies > Protein families: genetic information processing > Chromosome and associated proteins
Membrane trafficking > Endoplasmic reticulum (ER) - Golgi transport > Others > Others
Chromosome and associated proteins > Eukaryotic type > Centrosome formation proteins > Spindle formation proteins

[Genes in model organisms]
Homo sapiens (human): RTN4
Mus musculus (house mouse): Rtn4
Rattus norvegicus (rat): Rtn4
Danio rerio (zebrafish): rtn4a, rtn4b

[Cross-references]
TC: 8.A.102

[References]
Oertle T et al. Genomic structure and functional characterisation of the promoters of human and mouse nogo/rtn4. J Mol Biol 325:299-323 (2003) doi:10.1016/S0022-2836(02)01179-8
